MNXR155619: Diacylglycerol kinase(18:2(9Z,12Z)/14:0)

Reaction: 1,2-Diacyl-sn-glycerol(18:2(9Z,12Z)/14:0) (MNXM1091551) + ATP (MNXM3) = 1-9,12-octadecadienoyl-2-tetradecanoyl-sn-glycerol-3-phosphate (MNXM1093561) + ADP (MNXM40333)
Not balanced or not checked.

The same reaction in each source database:
- BiGG DAGK_LNA_MYRS_c (Diacylglycerol kinase(18:2(9Z,12Z)/14:0)): ADP C10H12N5O10P2 + H+ + 1-9,12-octadecadienoyl-2-tetradecanoyl-sn-glycerol-3-phosphate = ATP C10H12N5O13P3 + 1,2-Diacyl-sn-glycerol(18:2(9Z,12Z)/14:0)
